DKC1: pathway-derived functional interactions
Reactome functional interaction network. Organism: Homo sapiens.

DKC1 is acted on by [activation, catalysis] PIF1.
DKC1 is acted on by [activation] ANKRD28, PPP6C, PPP6R3, RUVBL1, RUVBL2, UBE3A.
DKC1 is acted on by [expression control] SP1, SP3.
DKC1 is functionally linked, without direction, to [same complex, shared input] ACD, GAR1, HNRNPC, HSP90AA1, HUS1, NCL, NHP2, NOP10, PINX1, POT1, PTGES3, RAD1, RAD9A, RTEL1, SHQ1, SMG5, SMG6, TERF1, TERF2, TERF2IP, TERT, TINF2, WRAP53.
DKC1 is functionally linked, without direction, to [same complex] AKT1, MTOR, RPS6KB1.
DKC1 is inhibited by (-) [inhibition] CDK2.